Guyton Model: red_cells_and_viscosity (CellML model, repository biosimulations/biosimulations-physiome)

Publication: PMID 4334846

This is a CellML 1.1 version of the Red Cells and Viscosity Module of the Guyton Circulation model. To run, click on "Solve using OpenCell" and all dependent files and components will be imported. To run offline, please download all files from the workspace into the same directory and open "red_cells_parent.cellml" in OpenCell.
This CellML model has been validated. Due to the differences between procedural code (in this case C-code) and declarative languages (CellML), some aspects of the original model were not able to be encapsulated by the CellML model (such as the damping of variables). This may effect the transient behaviour of the model, however the steady-state behaviour would remain the same. The equations in this file and the steady-state output from the model conform to the results from the MODSIM program.
Arthur Guyton (1919-2003) was an American physiologist who became famous for his 1950s experiments in which he studied the physiology of cardiac output and its relationship with the peripheral circulation. The results of these experiments challenged the conventional wisdom that it was the heart itself that controlled cardiac output. Instead Guyton demonstrated that it was the need of the body tissues for oxygen which was the real regulator of cardiac output. The "Guyton Curves" describe the relationship between right atrial pressures and cardiac output, and they form a foundation for understanding the physiology of circulation.
The Guyton model of fluid, electrolyte, and circulatory regulation is an extensive mathematical model of human circulatory physiology, capable of simulating a variety of experimental conditions, and contains a number of linked subsystems relating to circulation and its neuroendocrine control.
This is a CellML translation of the Guyton model of the regulation of the circulatory system. The complete model consists of separate modules each of which characterise a separate physiological subsystems. The Circulation Dynamics is the primary system, to which other modules/blocks are connected. The other modules characterise the dynamics of the kidney, electrolytes and cell water, thirst and drinking, hormone regulation, autonomic regulation, cardiovascular system etc, and these feedback on the central circulation model. The CellML code in these modules is based on the C code from the programme C-MODSIM created by Dr Jean-Pierre Montani.
This particular CellML model describes how the red blood cell volume is considered to be controlled by two principal factors that control the production of erythropoietin: (1) the arterial blood oxygen saturation (OSA) and renal function as determined by renal blood flow (RFN), and (2) the fraction (REK) of the renal mass that is functional.
There are several publications referring to the Guyton model. One of these papers is cited below:
Circulation: Overall Regulation, A.C. Guyton, T.G. Coleman, and H.J. Granger, 1972, Annual Review of Physiology , 34, 13-44. PubMed ID: 4334846

Component input_values
  values: VP = 3.00449 litre